Upregulated and downregulated gene expression profiles within distinct pathways
Differential gene expression in Clostridium perfringens during pre-and post-infection phases and in jejunal tissues of broilers with necrotic enteritis induced by Clostridium perfringens alone and its coinfection with Eimeria. Chiao-Hsu Ke, et al. Poult Sci. 2025 Feb;104(2). PMC11730944, F5

Upregulated and downregulated gene expression profiles within distinct pathways. (A) Cytokine-cytokine receptor interaction pathway. (B) Toll-like receptor signaling pathway. (C) p53 signaling pathway

Automatic matches of the figure's words to Homo sapiens gene names (unchecked): CCL21, CXCL13, CXCR4, LTB, INHA, TIRAP, XCL2, LIF, EPOR, ST2, NODAL, LEPR, AMH
